Reaction: L-leucine (MNXM1106761) [side 1] + 2 Na(+) (MNXM27) [side 1] + chloride (MNXM735978) [side 1] = L-leucine (MNXM1106761) [side 2] + 2 Na(+) (MNXM27) [side 2] + chloride (MNXM735978) [side 2]
Mass and charge balanced. Transport between compartments.
Compounds:
- L-leucine (MNXM1106761; chebi:57427), C6H13NO2, charge 0, SMILES CC(C)C[C@H]([NH3+])C(=O)[O-]
- Na(+) (MNXM27; chebi:29101), Na, charge 1, SMILES [Na+]
- chloride (MNXM735978; chebi:17996), Cl, charge -1, SMILES [Cl-]

The same reaction in each source database:
- BiGG: Chloride [cytosol] + L-Leucine [cytosol] + 2 Sodium [cytosol] = Chloride [extracellular] + L-Leucine [extracellular] + 2 Sodium [extracellular]
- Rhea: L-leucine(out) + chloride(out) + 2 Na(+)(out) = L-leucine(in) + chloride(in) + 2 Na(+)(in)
- VMH: 2 Sodium [extracellular] + Chloride [extracellular] + L-leucine [extracellular] => 2 Sodium [cytosol] + Chloride [cytosol] + L-leucine [cytosol]

Names: Transport of L-Leucine into the intestinal cells by ATB0 transporter

Source identifiers: BiGG LEUATB0tc, Rhea 71279, VMH LEUATB0tc
MetaNetX MNXR101041
